VPS28
Organism: Homo sapiens
Identifier: Q9UK41
Protein name: Vacuolar protein sorting-associated protein 28 homolog

Regulation collected from pathway and interaction resources:
1. TSG101 (Tumor susceptibility gene 101 protein) inhibits VPS28 [BioGRID, HINT, HPRD, HuRI, IntAct, Lit-BM-17, SPIKE, Wang; PMID 11134028, 14505570, 14519844, 15218037, 24284069, 26871637, 32424346, 33961781, 35271311, 11916981, 16189514, 19060904, 25416956, 31515488, 32296183, 12663786, 21757351, 26186194]
2. Binding partners, no direction known: ASF1A [HPRD, SPIKE; PMID 16169070]; CARD9 [HINT, IntAct; PMID 26871637]; FABP3 [HPRD, SPIKE; PMID 16169070]; GABARAP [HPRD, SPIKE; PMID 16169070]; SKIL [HINT, IntAct; PMID 26871637, 21516116]; SMN1 [HINT, IntAct; PMID 26871637, 21516116]; UBC [HINT, SPIKE; PMID 11916981, 28190767]; USHBP1 [HINT, IntAct; PMID 26871637, 25416956]; VPS36 [BioGRID, Lit-BM-17; PMID 17215868, 18539118]; VPS37A [HINT, HPRD, Lit-BM-17; PMID 15240819, 33961781, 35271311, 15509564, 21757351, 26186194]; VPS37B [HINT, HPRD, IntAct; PMID 26871637, 32424346, 33961781, 35271311, 15218037, 21516116, 31515488]; VPS52 [HINT, IntAct; PMID 26871637, 21516116]

Intercellular roles and location: intracellular, plasma membrane